Organism: Photobacterium profundum (strain SS9)

Sub-pathway: AMP from ADP
Step 1 of 1: Adenylate kinase, gene adk (PBPRA1024), UniProt Q6LTE1, EC 2.7.4.3
  AMP + ATP = 2 ADP [RHEA:12973]
  Location: Cytoplasm
  Function: Catalyzes the reversible transfer of the terminal phosphate group between ATP and AMP. Plays an important role in cellular energy homeostasis and in adenine nucleotide metabolism.
  Evidence for the pathway: by sequence model

Sub-pathway: AMP from adenine
Step 1 of 1: Adenine phosphoribosyltransferase, gene apt (PBPRA1016), UniProt Q6LTE9, EC 2.4.2.7
  AMP + diphosphate = 5-phospho-alpha-D-ribose 1-diphosphate + adenine [RHEA:16609]
  Location: Cytoplasm
  Function: Catalyzes a salvage reaction resulting in the formation of AMP, that is energically less costly than de novo synthesis.
  Evidence for the pathway: by sequence model

Pathway: AMP biosynthesis via salvage pathway (purine metabolism) in Photobacterium profundum (strain SS9).
